ROPN1 (rhophilin associated tail protein 1)
Signalling relations curated in SPIKE. Organism: Homo sapiens.

Interacts with: SPA17 (Y2H) [PMID 17551920]